Cell wall integrity sensor MID2 (MID2, UniProt P36027)

Organism: Saccharomyces cerevisiae S288C

Regulation:
Cell wall integrity sensor MID2 activates (+) RHO1 GDP-GTP exchange protein 1
Cell wall integrity sensor MID2 activates (+) RHO1 GDP-GTP exchange protein 2

Function:
Cell wall stress sensor. Involved in activation of a response that includes both stress-related increased chitin synthesis and the MPK1 mitogen-activated protein kinase cell integrity pathway. High-copy activator of the SKN7 transcription factor. Required during induction of MPK1 tyrosine phosphorylation under a variety of stress conditions. Required for PKC pathway activation under low pH conditions. Required for cell integrity signaling during pheromone-induced morphogenesis. Activates ROM1 or ROM2 catalyzed guanine nucleotide exchange toward RHO1 in cell wall integrity signaling. - Yeast Genome